Operon: tppB
Species: Escherichia coli K-12 MG1655
Database: RegulonDB 14.5
Location: 1712769-1714271, forward strand
Promoter sequences: the transcription start is the capital letter

Genes in order:
1. dtpA (b1634): dipeptide/tripeptide:H+ symporter DtpA

Transcription units:
- dtpA, from promoter tppBp (sigma70), start -98 from dtpA, sequence tatatgtaacagattattacaaaggacttgtctgaaagtgcaagatagtgaacattacctGccgtttcccctcccactata; activated by OmpR-P; repressed by GadX. Unrated evidence.
